Increased, Male Biased Sex Ratio leads to Decrease, Population growth rate
Key event relationship 2147, AOP-Wiki
Upstream event: Increased, Male Biased Sex Ratio
Downstream event: Decrease, Population growth rate

Taxa (evidence): zebrafish (low), Sphenodon punctatus (high), Strigops habroptilus (high), Lacerta vivipara (low)
Life stages: Adults (high)
Sex: Male (high)

Part of:
- Aromatase inhibition leads to male-biased sex ratio via impacts on gonad differentiation (AOP 346)
- Androgen receptor agonism leading to male-biased sex ratio (AOP 376)

Description:
Long-term maintenance of viable populations is dependent on the nature of interactions between males and females. One commonly used metric for capturing these interactions is evaluation of deviations from normal of the relative number of males versus females in a population. The ratio of males versus females needed for successful sexual reproduction varies by taxa, with some species requiring a one-to-one relationship, while in other species far fewer males than females may suffice in terms of producing an adequate number of fertile embryos to maintain a population. However, even in species potentially requiring fewer males than females to maintain a viable population, at some point a male-biased population could become problematic in terms of having an adequate number of males to fertilize eggs produced by females or, in the longer term, ensure a robust level of genetic diversity in a population. Further, in situations where a population is male-biased relative to conditions considered normal for a given species, overall productivity may be negatively impacted due to fewer females being available to produce eggs.

Weight of evidence:
As described below there are both empirical data and population modeling/simulation approaches that provide evidence for this KER.

Biological plausibility:
The plausibility that a male-biased sex ratio would affect population status of different species is strong. For any given population, a male-biased sex ratio suggests that the number of available breeding females is reduced. If the male-biased sex ratio persists and/or increases over time, the offspring production will decrease and population size would be reduced. Additionally, for certain species, an increasing number of males could cause negative behavioral responses, for example, a higher competition for mating leading to more aggressive behaviors that can result in reduced adult survival rates for both male and females. A reduced effective population also affects genetic diversity, which can further reduce population viability.

Empirical evidence:
There have been limited examples of field evaluation of the consequences of male-biased sex ratios on population status, as well as several modeling efforts focused on aspects of population viability in situations where a male-skewed situation could occur. These analyses have focused on avian, reptile or fish species, several of which undergo at least some degree of environmental sex determination.
- Surveys and viability analyses of a Tuatara (Sphenodon punctatus) population by Grayson et al. (2014) showed that a current population of 56% males at hatching would result in a 12% probability of extinction within the timeframe of the analysis (60 of 500 simulated populations become extinct, mean time to extinction=1183.3 years).
- Using a behavioral approach Le Galliard et al. (2005) looked at how male-biased sex ratios in the common lizard (Lacerta vivipara) can negatively impacted mating to reduce population viability.
- In Kakapo (Strigops habroptilus), an endangered parrot species, male-biased production was shown to result in a prolonged species recovery, which risks conservation efforts to build a sustainable population and prevent the species from going extinct (Clout et al 2002; Robertson et al. 2006).
- A model-based viability analysis by Brown et al. (2015) showed that a male-biased population due to environmental stressors could lead to a sharp decline in zebrafish (Danio rerio) population levels.
- Miller et al. (2022) developed a matrix model for fathead minnow (Pimephales promelas) that demonstrated how even minor increases in the proportion of males in this species could substantially affect population status over time due to a loss of breeding females.

Uncertainties and inconsistencies:
Studies at the population level can be quite challenging in terms of required resources and, given the number of variables that might simultaneously influence a population, interpretation of results. Consequently, evaluation of population status in the context of adverse outcome pathways often relies upon model predictions that almost always are applicable only to a limited number of--sometimes one--species because of requirements associated with model parameterization. Given this, although it is entirely reasonable from an evolutionary perspective that male-biased sex ratios will negatively impact populations of a given species, it can be difficult to fully assess what this impact may be.

Known modulating factors:
Population status can be impacted by a multitude of interacting biotic and abiotic variables, some of which could entirely supersede the effects of a male-biased sex ratio. For example, under conditions of severe food limitations or a regime of extreme temperature there may be no production of young irrespective of male:female sex ratios.

Quantitative understanding:
For a given species the linkage between a male-biased population and impacts on overall status of that population can be highly quantitative. For example, the model described by Miller et al. (2022) is designed specifically to provide quantitative forecasts of the effects of different male:female sex ratios on population status in fathead minnows. However, parameterization of any population model for vital rates (survival, reproductive output) is necessarily species-specific so, even if a given model construct is potentially suitable for a wide range of species, a significant amount of taxa-specific biological information might be needed to produce reliable quantitative predictions of effects.

Response-response relationship:
Brown et al. (2015) and Miller et al. (2022) provide examples for zebrafish and fathead minnows, respectively, of approaches used to establish quantitative response-response relationships between male-biased sex ratios and population size/trends. In general, however, population models almost always rely on female productivity rather than male contributions to forecast population status.

Time scale:
The time-scale for this KER is entirely dependent on the life-cyle of the organism of interest. Small, short-lived animal species could experience population-level alterations due to biased sex ratios in days to weeks, while impacts on larger, long-lived species may take years to decades.

Feedback loops:
It is difficult to define what form a feedforward/feedback loop might take for this KER. This would likely largely be a function of the stressor causing a male-biased population. If the stressor was short-term (e.g., affecting one age cohort) the situation might be self-correcting, as opposed to a longer-term stressor that continually causes a male-biased sex ratio, which theoretically should usually result in population extirpation.

Taxonomic applicability:
Any sexually-reproducing species theoretically could experience male-biased sex ratios and consequent population-level effects.

References:
Brown, A. R., Owen, S. F., Peters, J., Zhang, Y., Soffker, M., Paull, G. C., Hosken, D. J., Wahab, M. A., & Tyler, C. R. (2015). Climate change and pollution speed declines in zebrafish populations. Proceedings of the National Academy of Sciences of the United States of America, 112(11), E1237–E1246. https://doi.org/10.1073/pnas.1416269112
Clout, M. & Elliott, G. & Robertson, B. (2002). Effects of supplementary feeding on the offspring sex ratio of Kakapo: a dilemma for the conservation of a polygynous parrot. Biological Conservation. 107. 13-18. 10.1016/S0006-3207(01)00267-1.
Grayson, K. L., Mitchell, N. J., Monks, J. M., Keall, S. N., Wilson, J. N., & Nelson, N. J. (2014). Sex ratio bias and extinction risk in an isolated population of Tuatara (Sphenodon punctatus). PloS one, 9(4), e94214.
Le Galliard, J. F., Fitze, P. S., Ferrière, R., & Clobert, J. (2005). Sex ratio bias, male aggression, and population collapse in lizards. Proceedings of the National Academy of Sciences of the United States of America, 102(50), 18231–18236.
Miller, D.H., D.L. Villeneuve, K.J. Santana-Rodriguez and G.T. Ankley. 2022. A multi-dimensional matrix model for predicting the effects of male-biased sex ratios on fish populations. Environmental Toxicology and Chemistry. 41, 1066-1077
Robertson, B. C., Elliott, G. P., Eason, D. K., Clout, M. N., & Gemmell, N. J. (2006). Sex allocation theory aids species conservation. Biology letters, 2(2), 229–231.